MNXR145682: reaction in the MetaNetX namespace

Reaction: alpha-maltopentaose (MNXM1104039) + alpha,alpha-trehalose (MNXM1364185) = Maltooligosyltrehalose (MNXM727354) + H2O (WATER)
Not balanced or not checked.

The same reaction in each source database:
- BiGG MOTH: Maltopentaose + Trehalose = H2O H2O + Maltooligosyltrehalose
